Curated chemical-gene interactions, Comparative Toxicogenomics Database
Organism: Rattus norvegicus

The compound results in decreased expression of mRNA:
- Fos (PMID 12807422)

Interactions in context:
- the compound inhibits the reaction [Dextroamphetamine results in increased expression of FOS mRNA] (PMID 12807422)
- the compound inhibits the reaction [Amphetamine results in increased expression of PENK mRNA] (PMID 12850537)

Effects on cell and tissue processes:
- the compound inhibits the reaction [Elapid Venoms results in increased apoptotic process], in Brain, Neurons, Cells, Cultured (PMID 23370290)
- the compound inhibits the reaction [[Histamine co-treated with Magnesium deficiency] results in increased cell death], in Hippocampus, Neurons, Cells, Cultured (PMID 11145977)
- the compound analog inhibits the reaction [perfluorooctane sulfonic acid results in decreased cell growth], in Cerebellum, Neurons, Cells, Cultured (PMID 30144469)
- the compound analog inhibits the reaction [perfluorooctanoic acid results in decreased cell growth], in Cerebellum, Neurons, Cells, Cultured (PMID 30144469)
- the compound results in decreased NMDA selective glutamate receptor signaling pathway, in Cerebellar Cortex, Neurons, Cells, Cultured (PMID 33027616)
- the compound inhibits the reaction [[Glutamic Acid co-treated with Glycine] results in increased positive regulation of neuron death], in Cerebellar Cortex, Neurons, Cells, Cultured (PMID 33027616)
- the compound inhibits the reaction [perfluorooctane sulfonic acid promotes the reaction [[Glutamic Acid co-treated with Glycine] results in increased positive regulation of neuron death]], in Cerebellar Cortex, Neurons, Cells, Cultured (PMID 33027616)

Compound: 3-(2-carboxypiperazin-4-yl)propyl-1-phosphonic acid (MeSH C050592)
